bmp10 (ZFIN:ZDB-GENE-060526-211)
Organism: Danio rerio
Type: Gene Ontology causal activity model

Annotated activities:
- bmp10 acts causally upstream of or within artery development [PMID 23863480]